Candidate Homo sapiens genes, from OCR of the figure and alias matching: CXCL9, APC, CD4

Caption: Immunopathological interactions in tuberculosis-associated hemophagocytic lymphohistiocytosis (TB-HLH). Mycobacterium tuberculosis (MBT) infects macrophages (M), leading to an antigen presentation to CD8 + T cells via Major Histocompatibility Complex Class I (MHC-I). This interaction stimulates CD8 + T cells to produce interferon-gamma (IFN-γ), which further activates macrophages. These activated immune cells release a range of cytokines including IFN-γ, CXCL9, TNF-α, interleukin-1β (IL-1β), IL-6, IL-10, IL-12, and soluble IL-2 receptor (sIL-2R), contributing to the clinical symptoms of HLH. Natural killer cells and/ or CD8 +, which are typically involved in the clearance of infected or activated cells, are shown to be dysfunctional, as indicated by the cross symbol. This dysfunction, and a lack of granzyme and perforin, exacerbates the ongoing inflammatory response. Of particular note is the role of IL-18 and IL-12, which are thought to enhance the production of IFN- γ by CD8 + T cells, feeding into a self-amplifying cycle of immune activation [2, 51–54]. In disseminated TB infection, pathogen-associated molecular patterns (PAMPs) are recognized by toll-like receptors (TLRs) on macrophages, initiating the NF-κB signaling pathway and augmenting the secretion of pro-inflammatory cytokines such as TNF-α, IL-6, IL-1β, IL-18, and IL-12. This cascade leads to the activation of CD4 + T cells, which contribute to the pool of IFN-γ and further perpetuates the inflammatory cycle [5–8, 55]. The convergence of these pathways may precipitate a cytokine storm integral to the pathogenesis of both disseminated TB and HLH. This hyperinflammatory state can resemble HLH, complicating the distinction between primary HLH and TB-induced HLH. Consequently, the application of anti-tuberculosis treatment emerges as a critical therapeutic measure. The question mark (?) depicted in the schematic indicates the potential involvement of IL-12 and IL-18 in activating HLH via the NF-κB signaling pathway. This hypothesis remains to be fully elucidated, pointing to a gap in our current understanding and necessitating further research
Paper: Comprehensive insights into tuberculosis-associated hemophagocytic lymphohistiocytosis: a systematic review. Arvin Eslami, et al. BMC Infect Dis. 2024;24(NA). PMC11587777, F1
Pathway figure: Immunopathological interactions in tuberculosis-associated hemophagocytic lymphohistiocytosis (TB-HLH)
